3-Diazoavenalumate
KEGG compound C22850
Also called: 1-{3-[(1E,3E)-4-Carboxylatobuta-1,3-dien-1-yl]-6-oxocyclohexa-2,4-dien-1-ylidene}diazenium

## Properties
Formula: C11H8N2O3
Exact mass: 216.0535
Mol weight: 216.19

## Reactions
ATP + 3-Aminoavenalumate + Nitrite <=> AMP + Diphosphate + 3-Diazoavenalumate + H2O (R13241, EC 6.7.1.2)

## Cross-references
PubChem: 497620203
